MNXR171984: reaction in the MetaNetX namespace

Reaction: all-trans-octaprenol + ATP = all-trans-octaprenyl phosphate + H(+) + ADP
Mass and charge balanced.
Compounds:
- all-trans-octaprenol (MNXM1094922; chebi:147320), C40H66O, charge 0, SMILES CC(C)=CCC/C(C)=C/CC/C(C)=C/CC/C(C)=C/CC/C(C)=C/CC/C(C)=C/CC/C(C)=C/CC/C(C)=C/CO
- ATP (MNXM3; chebi:30616), C10H12N5O13P3, charge -4, SMILES NC1=NC=NC2=C1N=CN2[C@@H]1O[C@H](COP(=O)([O-])OP(=O)([O-])OP(=O)([O-])[O-])[C@@H](O)[C@H]1O
- all-trans-octaprenyl phosphate (MNXM1094924; chebi:147322), C40H65O4P, charge -2, SMILES CC(C)=CCC/C(C)=C/CC/C(C)=C/CC/C(C)=C/CC/C(C)=C/CC/C(C)=C/CC/C(C)=C/CC/C(C)=C/COP(=O)([O-])[O-]
- H(+) (MNXM1; mnx:PROTON), H, charge 1, SMILES [H+]
- ADP (MNXM40333; chebi:456216), C10H12N5O10P2, charge -3, SMILES NC1=NC=NC2=C1N=CN2[C@@H]1O[C@H](COP(=O)([O-])OP(=O)([O-])[O-])[C@@H](O)[C@H]1O

The same reaction in each source database:
- Rhea 63468: all-trans-octaprenol + ATP = all-trans-octaprenyl phosphate + ADP + H(+)
